Possible Homo sapiens genes, matched automatically to the figure's text: PCDH8, DAAM1, RAC1, RHOA
Possible Mus musculus genes, matched automatically to the figure's text: Pcdh8, Daam1, Rac1, Rhoa

Caption: The role of Pcdh8 in Wnt/PCP signaling in Xenopus. The extracellular domain of Pcdh8 can bind Frizzled, and thus initiate the Wnt/PCP pathway. Pcdh8 sequesters Sprouty (Spr), thereby inhibiting its antagonizing effect on the Wnt/PCP pathway. In addition, Pcdh8-ANR5 interaction directly activates the effector molecules RhoA and JNK. The interaction with Nemo-like kinase 1 (NLK1) stabilizes Pcdh8, thereby ensuring continued Wnt/PCP pathway activation. Finally, the interaction with CK2β blocks a stabilizing phosphorylation of β-catenin, and ultimately results in decreased canonical Wnt signaling.
Paper: Protocadherins at the Crossroad of Signaling Pathways. Anna Pancho, et al. Front Mol Neurosci. 2020;13:117. PMC7339444, F8
Pathway figure: Pcdh8 in Wnt/PCP signaling in Xenopus
